MNXR116226: reaction in the MetaNetX namespace

Reaction: 4-oxahomoadamantan-5-one + 2 a reduced putidaredoxin [iron-sulfur] cluster + 2 H(+) + O2 = 2 an oxidized putidaredoxin [iron-sulfur] cluster + 1-hydroxy-4-oxahomoadamantan-5-one + H2O
Mass and charge balanced.
EC numbers: 1.14.15

The same reaction in each source database:
- MetaCyc R424-RXN: 4-oxahomoadamantan-5-one + dioxygen + 2 a reduced putidaredoxin [iron-sulfur] cluster + 2 H+ => 1-hydroxy-4-oxahomoadamantan-5-one + 2 an oxidized putidaredoxin [iron-sulfur] cluster + H2O
- ModelSEED rxn45215: O2 + 2 H+ + 4-oxahomoadamantan-5-one + 2 Reduced-Putidaredoxins = H2O + 1-hydroxy-4-oxahomoadamantan-5-one + 2 Oxidized-Putidaredoxins
